abc-1 (WB:WBGene00000011)
GO-CAM causal activity model. Organism: Caenorhabditis elegans.

Annotated activities:
- WBGene00000011 acts causally upstream of or within mitotic sister chromatid separation [mutant phenotype: PMID 9649522]